Fatty acid metabolism in Acinetobacter baumannii AYE
Subsystem of iCN718, a genome-scale metabolic model of Acinetobacter baumannii AYE. It holds 9 reactions and 15 genes.

reaction | equation | compartment | EC | gene rule | PMID
TAM2 | Dodecanoyl-[acp] + FADH2 + O2 ⇌ Acyl carrier protein + Beta hydroxy dodecanoic acid + FAD | cytosol | - | ABAYE_RS10300 | -
TAM1 | Dodecanoyl-[acp] + O2 + Rubredoxin reduced ⇌ Acyl carrier protein + Beta hydroxy dodecanoic acid + Rubredoxin oxidized | cytosol | - | ABAYE_RS10300 | -
TAM3 | O2 + Rubredoxin reduced + Tetradecanoyl-ACP ⇌ Acyl carrier protein + Beta hydroxy tetradecanoic acid + Rubredoxin oxidized | cytosol | - | ABAYE_RS10300 | -
TAM4 | FADH2 + O2 + Tetradecanoyl-ACP ⇌ Acyl carrier protein + Beta hydroxy tetradecanoic acid + FAD | cytosol | - | ABAYE_RS10300 | -
RDXR: Rubredoxin oxidoreductase | NADH + 2 Rubredoxin oxidized ⇌ H+ + NAD+ + 2 Rubredoxin reduced | cytosol | - | (ABAYE_RS05795 or ABAYE_RS13965) or ABAYE_RS14180 | -
FDR | NADPH + Rubredoxin oxidized ⇌ H+ + NADP+ + Rubredoxin reduced | cytosol | - | ABAYE_RS14180 | -
TAM5 | Alkane + O2 + Rubredoxin reduced ⇌ Primary alcohol + Rubredoxin oxidized | cytosol | - | ABAYE_RS10300 | -
ALCDHYD | NAD+ + Primary alcohol ⇌ Aldehyde + NADH | cytosol | - | ABAYE_RS04365 or ABAYE_RS07700 or ABAYE_RS07975 or ABAYE_RS09595 or p2ABAYE0004 or p3ABAYE0020 or p3ABAYE0024 | -
ALDDHYD | Aldehyde + NAD+ ⇌ 0.041 Beta hydroxy dodecanoic acid + 0.015 Decanoic acid + 0.048 Dodecanoic acid + 0.017 Heptadecanoic acid + 0.016 Heptadecenoic acid + 0.281 Hexadecanoic acid + 0.192 Hexadecenoic acid + NADH + 0.008 Octadecanoic acid + 0.375 Octadecenoic acid + 0.003 Pentadecanoic acid + 0.003 Tetradecanoic acid | cytosol | - | ABAYE_RS05595 or ABAYE_RS07685 or ABAYE_RS11785 or ABAYE_RS14150 | -

Genes: ABAYE_RS05795, ABAYE_RS13965, ABAYE_RS14180, ABAYE_RS10300, ABAYE_RS05595, ABAYE_RS07685, ABAYE_RS11785, ABAYE_RS14150, ABAYE_RS04365, ABAYE_RS07700, ABAYE_RS07975, ABAYE_RS09595, p2ABAYE0004, p3ABAYE0020, p3ABAYE0024